Organism: Homo sapiens

Regulation collected from pathway and interaction resources:
1. FOXP3 (Forkhead box protein P3) regulates transcription of [this gene product] [HTRIdb; PMID 20554955]

Intercellular roles and location: cell surface, extracellular, ion channel, plasma membrane transmembrane, receptor, transmembrane, transporter

Target: GRID1
Identifier: Q9ULK0
Protein name: Glutamate receptor ionotropic, delta-1